Protein synthesis in Chlamydomonas reinhardtii
Subsystem of iRC1080, a genome-scale metabolic model of Chlamydomonas reinhardtii. It holds 1 reaction.

1. Incorporation of asn-L residue into a protein (PS_asn__L_c)
   L-Asparagine => Asn X Ser FSLASH Thr l + H2O  (cytosol)